L-arabinose degradation via L-ribulose in Tolumonas auensis (strain DSM 9187 / NBRC 110442 / TA 4)

Class: Carbohydrate degradation

Sub-pathway: D-xylulose 5-phosphate from L-arabinose (bacterial route)
Step 1 of 3: L-arabinose isomerase, gene araA (Tola_2162), UniProt C4L8B5, EC 5.3.1.4
  beta-L-arabinopyranose = L-ribulose [RHEA:14821]
  Cofactors: Mn(2+)
  Function: Catalyzes the conversion of L-arabinose to L-ribulose.
  Evidence for the pathway: by sequence model
